# USP25
Type: protein
Organism: Homo sapiens
Identifier: Q9UHP3
Protein name: Ubiquitin carboxyl-terminal hydrolase 25

Curated causal relations that act on it:
SYK (Tyrosine-protein kinase SYK) down-regulates the quantity of USP25 by phosphorylation at Tyr740 (QAAGDPEyLEQPSRS).
  Evidence (PMID 19909739; Homo sapiens): Altogether, these data strengthen our results that SYK specifically phosphorylates USP25 and suggest that Y740 is the most probable phosphorylated tyrosine on USP25.We also assessed whether the SYK mediated phosphorylation of USP25 alters its protease activity. Preliminary data indicate that proteasome inhibition by MG132 treatment did not modify the SYK dependent decrease of USP25 levels in contrary to accumulation of USP25 protein by MG132 treatment in the absence of SYK overexpression.

VRK2 (Serine/threonine-protein kinase VRK2) down-regulates the activity of USP25 by phosphorylation at Thr727 (QKLRESEtSVTTAQA), Thr680 (QPLVGIEtLPPDLRD), Ser745 (PEYLEQPsRSDFSKH).
  Evidence (PMID 25755282; Homo sapiens, HEK-293 cell): Here, we report that USP25 is a novel TRiC interacting protein that is also phosphorylated by VRK2. USP25 catalyzed deubiquitination of the TRiC protein and stabilized the chaperonin, thereby reducing accumulation of misfolded polyglutamine protein aggregates. Notably, USP25 deubiquitinating activity was suppressed when VRK2 phosphorylated the Thr(680), Thr(727), and Ser(745) residues.